Organism: Saccharolobus islandicus (strain M.14.25 / Kamchatka #1) (Sulfolobus islandicus)

Sub-pathway: GMP from XMP (L-Gln route)
Step 1 of 1: GMP synthase [glutamine-hydrolyzing] subunit B, gene guaAB (M1425_2134), UniProt C3MRT0, EC 6.3.5.2
  XMP + L-glutamine + ATP + H2O = GMP + L-glutamate + AMP + diphosphate + 2 H(+) [RHEA:11680]
  Evidence for the pathway: by sequence model

Pathway: GMP biosynthesis (purine metabolism) in Saccharolobus islandicus (strain M.14.25 / Kamchatka #1) (Sulfolobus islandicus).
